Reaction: Glycerate 1,3-bisphosphate <-> 2,3-Bisphosphoglycerate (SABIO-RK)

Equus caballus: bisphosphoglycerate mutase (EC 5.4.2.4).
  Glycerate 1,3-bisphosphate => 2,3-Bisphosphoglycerate; rate law Michaelis-Menten; recombinant; kcat 12.5 s^-1
  Glycerate 1,3-bisphosphate => 2,3-Bisphosphoglycerate; rate law Michaelis-Menten; recombinant; kcat 3.57 s^-1
Gallus gallus: bisphosphoglycerate mutase (EC 5.4.2.4).
  Glycerate 1,3-bisphosphate => 2,3-Bisphosphoglycerate; rate law Michaelis-Menten; recombinant; kcat 0.4 s^-1, Km(Glycerate 1,3-bisphosphate) 2e-05 M
Gallus gallus: bisphosphoglycerate mutase (EC 5.4.2.4), PGAM1 (Q5ZLN1). Source: Phosphoglycerate mutase. Kinetics and effects of salts on the mutase and bisphosphoglycerate phosphatase activities of the enzyme from chicken breast muscle (PMID 213437).
  Glycerate 1,3-bisphosphate => 2,3-Bisphosphoglycerate; tissue breast muscle; activated by Glycerate 3-phosphate; rate law Catalytic activation; pH 7.5, 25 °C; Km(Glycerate 1,3-bisphosphate) 1e-05 to 2e-05 M, concentration(Glycerate 3-phosphate) 0 to 1e-06 M, kcat 0.4 s^-1, concentration(unknown compound) 2.5e-08 M, concentration(Glycerate 1,3-bisphosphate) 2.5e-06 M
Sus scrofa: bisphosphoglycerate mutase (EC 5.4.2.4). Source: Purification and characterization of phosphoglycerate mutase isozymes from pig heart (PMID 6293580).
  2,3-Bisphosphoglycerate => Glycerate 1,3-bisphosphate; tissue heart; inhibited by Glycerate 3-phosphate; rate law Competitive inhibition; pH 7.4, 30 °C; concentration(2,3-Bisphosphoglycerate) 3.3e-07 to 5e-05 M, concentration(Glycerate 3-phosphate) 2e-05 to 0.005 M, Km(2,3-Bisphosphoglycerate) 5e-07 M, specific enz. activity 1.117e-07 katal l^-1, Vmax 0.002283 mol s^-1 mol^-1, Ki(Glycerate 3-phosphate) 0.0008 M
  2,3-Bisphosphoglycerate => Glycerate 1,3-bisphosphate; tissue heart; inhibited by Glycerate 3-phosphate; rate law Competitive inhibition; pH 7.4, 30 °C; specific enz. activity 1.117e-07 katal l^-1, concentration(Glycerate 3-phosphate) 2e-05 to 0.005 M, Ki(Glycerate 3-phosphate) 0.0005 M, Vmax 0.001883 mol s^-1 mol^-1, concentration(2,3-Bisphosphoglycerate) 3.3e-07 to 5e-05 M, Km(2,3-Bisphosphoglycerate) 4e-07 M
  2,3-Bisphosphoglycerate => Glycerate 1,3-bisphosphate; tissue heart; inhibited by Glycerate 3-phosphate; rate law Competitive inhibition; pH 7.4, 30 °C; Km(2,3-Bisphosphoglycerate) 4e-07 M, concentration(Glycerate 3-phosphate) 2e-05 to 0.005 M, concentration(2,3-Bisphosphoglycerate) 3.3e-07 to 5e-05 M, Vmax 0.001767 mol s^-1 mol^-1, Ki(Glycerate 3-phosphate) 0.0004 M, specific enz. activity 1.117e-07 katal l^-1